EWSR1 (Homo sapiens): relations recorded in PhosphoSitePlus

EWSR1 has its phosphorylation controlled by ATM [PMID 19076070, 33293370]; ATR [PMID 19076070, 33293370]; MAPK1 [PMID 19076070, 33293370]; MAPK11 [PMID 19076070, 33293370]; MAPK14 [PMID 19076070, 33293370]; MAPK3 [PMID 19076070, 33293370]; MAPK8 [PMID 19076070, 33293370]; PRKCA [PMID 9341188, 11313922]; SRC [PMID 18698806, 20090780].